EC 1.2.3.8: pyridoxal oxidase (BRENDA)
Reaction: pyridoxal + H2O + O2 = 4-pyridoxate + H2O2
Class: Oxidoreductases > Acting on the aldehyde or oxo group of donors > With oxygen as acceptor
Synonyms: AOX1, PO
KEGG pathways: Microbial metabolism in diverse environments; Vitamin B6 metabolism

Protein:
- Drosophila melanogaster [Warner 1981, Hanly 1980, Cypher 1982]
- wild-type strain and aldox strain; Drosophila melanogaster [Van Zijll Langhout 1988]
- AOX1 (Q9VF53); Drosophila melanogaster [Marelja 2014]

Natural substrates and products:
- pyridoxal + H2O + O2 -> 4-pyridoxate + ?; Drosophila melanogaster [Marelja 2014]

Substrates and products:
- 2,4,5-trimethoxybenzaldehyde + H2O + O2 -> 2,4,5-trimethoxybenzoate + ?; Drosophila melanogaster [Cypher 1982, Marelja 2014]
- 3,4,5-trimethoxybenzaldehyde + H2O + O2 -> 3,4,5-trimethoxybenzoate + ?; Drosophila melanogaster [Cypher 1982]
- 3,7-dimethyl-2,6-octadienal + H2O + O2 -> 3,7-dimethyl-2,6-octadienoate + ?; Drosophila melanogaster [Cypher 1982]
- 3,7-dimethyl-6-octenal + H2O + O2 -> 3,7-dimethyl-6-octenoate + ?; Drosophila melanogaster [Cypher 1982]
- 3-hydroxybenzaldehyde + H2O + O2 -> 3-hydroxybenzoate + ?; Drosophila melanogaster [Cypher 1982]
- 3-methoxy-4-hydroxybenzaldehyde + H2O + O2 -> 3-methoxy-4-hydroxybenzoate + ?; Drosophila melanogaster [Cypher 1982]
- 4-hydroxybenzaldehyde + H2O + O2 -> 4-hydroxybenzoate + ?; Drosophila melanogaster [Cypher 1982]
- pyridoxal + H2O + O2 -> 4-pyridoxate + ?; Drosophila melanogaster [Warner 1981, Hanly 1980, Cypher 1982, Van Zijll Langhout 1988]

Cofactors:
- molybdopterin; Drosophila melanogaster [Warner 1981]

Metals and ions:
- Molybdenum; Drosophila melanogaster [Warner 1981]
- Molybdenum (molybdenum protein); Drosophila melanogaster [Hanly 1980]

Inhibitors (-):
- Heptanal; Drosophila melanogaster [Cypher 1982]

KM:
- 0.028 mM for pyridoxal; Drosophila melanogaster [Hanly 1980]
- 0.57 mM for 2,4,5-trimethoxybenzaldehyde (wild type strain); Drosophila melanogaster [Cypher 1982]
- 0.85 mM for 2,4,5-trimethoxybenzaldehyde (aldox strain); Drosophila melanogaster [Cypher 1982]

Source tissue:
- anterior midgut (larva and adult); Drosophila melanogaster [Cypher 1982]
- brain (adult); Drosophila melanogaster [Cypher 1982]
- lymph node (larva); Drosophila melanogaster [Cypher 1982]
- malpighian tubule; Drosophila melanogaster [Marelja 2014]
- midgut; Drosophila melanogaster [Marelja 2014]
- oviduct; Drosophila melanogaster [Cypher 1982]
- pyloric region (adult); Drosophila melanogaster [Cypher 1982]
- salivary gland (larva); Drosophila melanogaster [Cypher 1982]
- spermatheca; Drosophila melanogaster [Cypher 1982]
- testis sheath; Drosophila melanogaster [Cypher 1982]
- vas deferens; Drosophila melanogaster [Cypher 1982]
- wing disc (distribution pattern in imaginal wing dics for a series of strains of Drosophila melanogaster heterozygous for different Minute mutations. The amount of enzyme activity is roughly correlated with the expressivity in the Minute mutation. M(3)w124Sb63bmwh/TM2, which is a strong Minute, has a high level of activity in ist imaginal discs); Drosophila melanogaster [Van Zijll Langhout 1988]

pH optimum:
- 7.5-8 (immediately after extraction the optimum is pH 8.0, after 5 h it is pH 7.5); Drosophila melanogaster [Hanly 1980]

pH stability:
- 8 (unstable above); Drosophila melanogaster [Hanly 1980]

Thermal stability:
- activity is increased during the first 4-8 h following extraction when the extract is held at 4°C; Drosophila melanogaster [Hanly 1980]
- 50 °C (activity in crude extract is increased after 1 min to 130-140% of the initial unheated activity. 110% after 5 min, 25% of the original activity after 30 min); Drosophila melanogaster [Hanly 1980]
- 60 °C (considerable denaturation); Drosophila melanogaster [Hanly 1980]

Cloning:
- expressed in Escherichia coli TP1000 cells; Drosophila melanogaster [Marelja 2014]

Purification:
- Ni-NTA column chromatography and Superose 12 gel filtration; Drosophila melanogaster [Marelja 2014]

Names used:
- AOX1; Drosophila melanogaster [Marelja 2014]

References:
[Warner 1981] Warner, C.K.; Finnerty, V. Molybdenum hydroxylases in Drosophila. II. Molybdenum cofactor in xanthine dehydrogenase, aldehyde oxidase and pyridoxal oxidase (1981), Mol. Gen. Genet., 184, 92-96.
[Hanly 1980] Hanly, E.W. Preliminary characterization and physical properties of pyridoxal oxidase from Drosophila melanogaster (1980), Mol. Gen. Genet., 180, 455-462.
[Cypher 1982] Cypher, J.J.; Tedesco, J.L.; Courtright, J.B.; Kumaran, A.K. Tissue-specific and substrate-specific detection of aldehyde and pyridoxal oxidase in larval and imaginal tissues of Drosophila melanogaster (1982), Biochem. Genet., 20, 315-332.
[Van Zijll Langhout 1988] Van Zijll Langhout, B.W.; Sprey, T.E. Minute mutations of Drosophila melanogaster change aldehyde oxidase and pyridoxal oxidase distribution patterns in imaginal wing discs (1988), Dev. Genet., 9, 167-180.
[Marelja 2014] Marelja, Z.; Dambowsky, M.; Bolis, M.; Georgiou, M.L.; Garattini, E.; Missirlis, F.; Leimkuehler, S. The four aldehyde oxidases of Drosophila melanogaster have different gene expression patterns and enzyme substrate specificities (2014), J. Exp. Biol., 217, 2201-2211.